Glycine biosynthesis in Bartonella henselae (strain ATCC 49882 / DSM 28221 / CCUG 30454 / Houston 1) (Rochalimaea henselae)

Class: Amino-acid biosynthesis

Sub-pathway: glycine from L-serine
Step 1 of 1: Serine hydroxymethyltransferase, gene glyA (BH07540), UniProt Q6G3L3, EC 2.1.2.1
  (6R)-5,10-methylene-5,6,7,8-tetrahydrofolate + glycine + H2O = (6S)-5,6,7,8-tetrahydrofolate + L-serine [RHEA:15481]
  Cofactors: pyridoxal 5'-phosphate
  Location: Cytoplasm
  Function: Catalyzes the reversible interconversion of serine and glycine with tetrahydrofolate (THF) serving as the one-carbon carrier. This reaction serves as the major source of one-carbon groups required for the biosynthesis of purines, thymidylate, methionine, and other important biomolecules. Also exhibits THF-independent aldolase activity toward beta-hydroxyamino acids, producing glycine and aldehydes, via a retro-aldol mechanism.
  Evidence for the pathway: by sequence model
